IlvY regulon
Erwinia carotovora subsp. atroseptica SCRI1043, RegPrecise 3

Biological process: Branched-chain amino acid biosynthesis
Effector: 2-Acetolactate
Regulator family: LysR
Regulator locus tag: ECA4222
Regulog: IlvY - Enterobacteriales
Regulator type: Transcription factor
Regulation mode: repressor (activator)
Size: 2 genes in 2 operons
Method: comparative genomics reconstruction; positions are relative to the first gene's start codon

Regulated operons:
Operon ilvY
  Sites: GTTGCTTAAATTGATAT at -71 (score 4.6); ATTGCACTATCTGCAAG at -40 (score 4.4)
  ilvY (ECA4222): transcriptional activator IlvY
Operon ilvC
  Sites: CTTGCAGATAGTGCAAT at -144 (score 4.4); ATATCAATTTAAGCAAC at -113 (score 4.6)
  ilvC (ECA4221): ketol-acid reductoisomerase
